Equation: L-isoleucine + L-arginine = N-amidino-L-isoleucine + L-ornithine
Participants:
- L-isoleucine [L-isoleucine zwitterion]: CHEBI:58045; formula C6H13NO2, charge 0; SMILES CC[C@H](C)[C@H]([NH3+])C(=O)[O-]
- L-arginine [L-argininium(1+)]: CHEBI:32682; formula C6H15N4O2, charge 1; SMILES NC(=[NH2+])NCCC[C@H]([NH3+])C(=O)[O-]
- N-amidino-L-isoleucine [N-amidino-L-isoleucine(1−)]: CHEBI:232116; formula C7H15N3O2, charge 0; SMILES CC[C@H](C)[C@H](NC(N)=[NH2+])C(=O)[O-]
- L-ornithine [L-ornithinium(1+)]: CHEBI:46911; formula C5H13N2O2, charge 1; SMILES [NH3+]CCC[C@H]([NH3+])C(=O)[O-]
Reaction SMILES (left to right): CC[C@H](C)[C@H]([NH3+])C(=O)[O-].NC(=[NH2+])NCCC[C@H]([NH3+])C(=O)[O-]>>CC[C@H](C)[C@H](NC(N)=[NH2+])C(=O)[O-].[NH3+]CCC[C@H]([NH3+])C(=O)[O-]
Status: approved, chemically balanced.

Enzymes curated in Swiss-Prot (1 proteins, 1 organisms):
- Salinispora tropica (strain ATCC BAA-916 / DSM 44818 / JCM 13857 / NBRC 105044 / CNB-440): st-amdt (A4X5N0; experimental; PMID:27289319)

Literature: PMID:27289319

Enzyme classification: EC 2.1.4.4, valine amidinotransferase
Rhea entry RHEA:82223.
